Sodium Fluoride
Danio rerio, Comparative Toxicogenomics Database, MeSH D012969

Sodium Fluoride affects the expression of mRNA:
- crhb, dio1, dio2, slc5a5, tg, thraa, tshba, ttr, ugt1ab (PMID 36089061)

Sodium Fluoride results in increased expression of mRNA:
- cyp1a, hmox1a, nfe2l2a, nqo1 (PMID 25798649)

Sodium Fluoride results in decreased activity of protein:
- cat, sod1 (PMID 35065950)

Sodium Fluoride results in increased activity of protein:
- cat, sod1 (PMID 25798649)

Sodium Fluoride results in decreased uptake of:
- ache (PMID 35065950)

Sodium Fluoride results in decreased expression of mRNA:
- keap1a (PMID 25798649)

Interactions in context:
- [Arsenic Trioxide co-treated with Sodium Fluoride] promotes the reaction [Amoxicillin results in increased activity of CAT protein] (PMID 39910692)
- Arsenic Trioxide promotes the reaction [Sodium Fluoride promotes the reaction [Amoxicillin results in increased activity of CAT protein]] (PMID 39910692)
- Arsenic Trioxide promotes the reaction [Sodium Fluoride promotes the reaction [Amoxicillin results in increased expression of CAT mRNA]] (PMID 39910692)
- [[Arsenic Trioxide results in increased abundance of Arsenic] co-treated with [Sodium Fluoride results in increased abundance of Fluorides]] results in increased activity of CAT protein (PMID 31195325)
- Sodium Fluoride promotes the reaction [Amoxicillin results in increased activity of CAT protein] (PMID 39910692)
- Sodium Fluoride promotes the reaction [Amoxicillin results in increased expression of CAT mRNA] (PMID 39910692)
- Sodium Fluoride promotes the reaction [Arsenic Trioxide promotes the reaction [Amoxicillin results in increased expression of CAT mRNA]] (PMID 39910692)
- [Sodium Fluoride results in increased abundance of Fluorides] which results in increased activity of CAT protein (PMID 31195325)
- [Sodium Fluoride co-treated with Lead] affects the expression of CRHB mRNA (PMID 36089061)
- [Sodium Fluoride co-treated with Lead] affects the expression of DIO1 mRNA (PMID 36089061)
- [Sodium Fluoride co-treated with Lead] affects the expression of DIO2 mRNA (PMID 36089061)
- [Arsenic Trioxide co-treated with Amoxicillin co-treated with Sodium Fluoride] results in increased expression of GPX1A mRNA (PMID 39910692)
- [[Arsenic Trioxide results in increased abundance of Arsenic] co-treated with [Sodium Fluoride results in increased abundance of Fluorides]] results in increased expression of GPX1A mRNA (PMID 31195325)
- [Sodium Fluoride results in increased abundance of Fluorides] which results in increased expression of GPX1A mRNA (PMID 31195325)
- [Arsenic Trioxide co-treated with Sodium Fluoride co-treated with Amoxicillin] results in increased expression of HMOX1A mRNA (PMID 39910692)
- Arsenic Trioxide inhibits the reaction [Sodium Fluoride promotes the reaction [Amoxicillin results in increased expression of HMOX1A mRNA]] (PMID 39910692)
- [Sodium Fluoride co-treated with Arsenic Trioxide] inhibits the reaction [Amoxicillin results in increased expression of HMOX1A mRNA] (PMID 39910692)
- Sodium Fluoride promotes the reaction [Amoxicillin results in increased expression of HMOX1A mRNA] (PMID 39910692)
- [Arsenic Trioxide co-treated with Sodium Fluoride co-treated with Amoxicillin] results in decreased expression of KEAP1A mRNA (PMID 39910692)
- Arsenic Trioxide inhibits the reaction [Sodium Fluoride promotes the reaction [Amoxicillin results in decreased expression of KEAP1A mRNA]] (PMID 39910692)
- [[Arsenic Trioxide results in increased abundance of Arsenic] co-treated with [Sodium Fluoride results in increased abundance of Fluorides]] results in decreased expression of KEAP1A mRNA (PMID 31195325)
- Sodium Fluoride inhibits the reaction [Arsenic Trioxide promotes the reaction [Amoxicillin results in decreased expression of KEAP1A mRNA]] (PMID 39910692)
- Sodium Fluoride promotes the reaction [Amoxicillin results in decreased expression of KEAP1A mRNA] (PMID 39910692)
- [Sodium Fluoride results in increased abundance of Fluorides] which results in decreased expression of KEAP1A mRNA (PMID 31195325)
- Arsenic Trioxide promotes the reaction [[Sodium Fluoride co-treated with Amoxicillin] results in increased expression of NFE2L2A mRNA] (PMID 39910692)
- [[Arsenic Trioxide results in increased abundance of Arsenic] co-treated with [Sodium Fluoride results in increased abundance of Fluorides]] affects the expression of NFE2L2A mRNA (PMID 31195325)
- [[Arsenic Trioxide results in increased abundance of Arsenic] co-treated with [Sodium Fluoride results in increased abundance of Fluorides]] affects the expression of NFE2L2A protein (PMID 31195325)
- [Sodium Fluoride co-treated with Amoxicillin] results in increased expression of NFE2L2A mRNA (PMID 39910692)
- [Sodium Fluoride co-treated with Arsenic Trioxide] promotes the reaction [Amoxicillin results in increased expression of NFE2L2A mRNA] (PMID 39910692)
- Sodium Fluoride promotes the reaction [Arsenic Trioxide promotes the reaction [Amoxicillin results in increased expression of NFE2L2A mRNA]] (PMID 39910692)
- [Sodium Fluoride results in increased abundance of Fluorides] which affects the expression of NFE2L2A mRNA (PMID 31195325)
- [Sodium Fluoride results in increased abundance of Fluorides] which results in increased expression of NFE2L2A protein (PMID 31195325)
- [Arsenic Trioxide co-treated with Sodium Fluoride co-treated with Amoxicillin] results in increased expression of NQO1 mRNA (PMID 39910692)
- [[Arsenic Trioxide results in increased abundance of Arsenic] co-treated with [Sodium Fluoride results in increased abundance of Fluorides]] affects the expression of NQO1 mRNA (PMID 31195325)
- Sodium Fluoride inhibits the reaction [Arsenic Trioxide promotes the reaction [Amoxicillin results in increased expression of NQO1 mRNA]] (PMID 39910692)
- Sodium Fluoride promotes the reaction [Amoxicillin results in increased expression of NQO1 mRNA] (PMID 39910692)
- [Sodium Fluoride results in increased abundance of Fluorides] which results in increased expression of NQO1 mRNA (PMID 31195325)
- [Sodium Fluoride co-treated with Lead] affects the expression of SLC5A5 mRNA (PMID 36089061)
- [[Arsenic Trioxide results in increased abundance of Arsenic] co-treated with [Sodium Fluoride results in increased abundance of Fluorides]] affects the expression of SOD1 mRNA (PMID 31195325)
- [Sodium Fluoride results in increased abundance of Fluorides] which affects the expression of SOD1 mRNA (PMID 31195325)
- [[Arsenic Trioxide results in increased abundance of Arsenic] co-treated with [Sodium Fluoride results in increased abundance of Fluorides]] results in decreased expression of SOD2 mRNA (PMID 31195325)
- [Sodium Fluoride results in increased abundance of Fluorides] which affects the expression of SOD2 mRNA (PMID 31195325)
- [Sodium Fluoride co-treated with Lead] affects the expression of TG mRNA (PMID 36089061)
- [Sodium Fluoride co-treated with Lead] affects the expression of THRAA mRNA (PMID 36089061)
- [Sodium Fluoride co-treated with Lead] affects the expression of THRB mRNA (PMID 36089061)
- [Sodium Fluoride co-treated with Lead] affects the expression of TSHBA mRNA (PMID 36089061)
- [Sodium Fluoride co-treated with Lead] affects the expression of TTR mRNA (PMID 36089061)
- [Sodium Fluoride co-treated with Lead] affects the expression of UGT1AB mRNA (PMID 36089061)

Effects on cell and tissue processes:
- [[Arsenic Trioxide results in increased abundance of Arsenic] co-treated with [Sodium Fluoride results in increased abundance of Fluorides]] results in increased apoptotic chromosome condensation, in Hepatocytes (PMID 31195325)
- [Sodium Fluoride results in increased abundance of Fluorides] which results in increased apoptotic chromosome condensation, in Hepatocytes (PMID 31195325)
- [Sodium Fluoride results in increased glutathione catabolic process] which results in decreased abundance of Glutathione, in Liver (PMID 25798649)
- [[Arsenic Trioxide results in increased abundance of Arsenic] co-treated with [Sodium Fluoride results in increased abundance of Fluorides]] affects glutathione metabolic process, in Liver (PMID 31195325)
- [[[Arsenic Trioxide results in increased abundance of Arsenic] co-treated with [Sodium Fluoride results in increased abundance of Fluorides]] affects glutathione metabolic process] which results in decreased abundance of Glutathione, in Liver (PMID 31195325)
- [Sodium Fluoride co-treated with Arsenic Trioxide] promotes the reaction [[Amoxicillin affects glutathione metabolic process] which results in increased abundance of Glutathione], in Kidney (PMID 39910692)
- [Sodium Fluoride results in increased abundance of Fluorides] which affects glutathione metabolic process, in Liver (PMID 31195325)
- [[Sodium Fluoride results in increased abundance of Fluorides] which affects glutathione metabolic process] which results in decreased abundance of Glutathione, in Liver (PMID 31195325)
- Sodium Fluoride results in increased glutathione transferase activity, in Liver (PMID 25798649)
- [Sodium Fluoride co-treated with Amoxicillin] results in increased leukocyte migration involved in inflammatory response, in Kidney (PMID 39910692)
- Sodium Fluoride results in decreased L-glutamate import, in Brain (PMID 35065950)
- [[Arsenic Trioxide results in increased abundance of Arsenic] co-treated with [Sodium Fluoride results in increased abundance of Fluorides]] affects lipid catabolic process, in Liver (PMID 31195325)
- [[[Arsenic Trioxide results in increased abundance of Arsenic] co-treated with [Sodium Fluoride results in increased abundance of Fluorides]] affects lipid catabolic process] which results in increased abundance of Glutathione, in Liver (PMID 31195325)
- [Sodium Fluoride results in increased abundance of Fluorides] which affects lipid catabolic process, in Liver (PMID 31195325)
- [[Sodium Fluoride results in increased abundance of Fluorides] which affects lipid catabolic process] which results in increased abundance of Malondialdehyde, in Liver (PMID 31195325)
- [Amoxicillin co-treated with Sodium Fluoride] results in increased lipid oxidation, in Kidney (PMID 39910692)
- [[Amoxicillin co-treated with Sodium Fluoride] results in increased lipid oxidation] which results in increased abundance of Malondialdehyde, in Kidney (PMID 39910692)
- [Arsenic Trioxide co-treated with Sodium Fluoride] promotes the reaction [[Amoxicillin results in increased lipid oxidation] which results in increased abundance of Malondialdehyde], in Kidney (PMID 39910692)
- Arsenic Trioxide promotes the reaction [[[Amoxicillin co-treated with Sodium Fluoride] results in increased lipid oxidation] which results in increased abundance of Malondialdehyde], in Kidney (PMID 39910692)
- Sodium Fluoride promotes the reaction [[[Amoxicillin co-treated with Arsenic Trioxide] results in increased lipid oxidation] which results in increased abundance of Malondialdehyde], in Kidney (PMID 39910692)
- Sodium Fluoride affects membrane lipid catabolic process, in Brain (PMID 35065950)
- [Sodium Fluoride co-treated with Lead] results in increased negative regulation of glutathione peroxidase activity, in Thyroid Gland (PMID 36089061)
- Sodium Fluoride results in increased negative regulation of synaptic transmission, cholinergic, in Brain (PMID 35065950)
- Sodium Fluoride results in increased negative regulation of synaptic transmission, glutamatergic, in Brain (PMID 35065950)
- Sodium Fluoride results in increased nuclear fragmentation involved in apoptotic nuclear change, in Liver (PMID 25798649)
- Sodium Fluoride results in increased positive regulation of catalase activity, in Thyroid Gland (PMID 36089061)
- Sodium Fluoride results in increased positive regulation of reactive oxygen species biosynthetic process, in Liver (PMID 25798649)
- [Sodium Fluoride results in increased positive regulation of reactive oxygen species biosynthetic process] which results in increased abundance of Malondialdehyde, in Liver (PMID 25798649)
- [Sodium Fluoride co-treated with Lead] results in increased positive regulation of reactive oxygen species metabolic process, in Thyroid Gland (PMID 36089061)
- [Sodium Fluoride co-treated with Lead] results in increased positive regulation of response to oxidative stress, in Thyroid Gland (PMID 36089061)
- Sodium Fluoride results in increased positive regulation of response to oxidative stress, in Thyroid Gland (PMID 36089061)
- [Sodium Fluoride co-treated with Lead] results in increased positive regulation of superoxide dismutase activity, in Thyroid Gland (PMID 36089061)
- Sodium Fluoride results in increased positive regulation of superoxide dismutase activity, in Thyroid Gland (PMID 36089061)
- [Arsenic Trioxide co-treated with Sodium Fluoride] promotes the reaction [[Amoxicillin results in increased reactive oxygen species metabolic process] which results in increased abundance of Reactive Oxygen Species], in Kidney (PMID 39910692)
- [[Arsenic Trioxide results in increased abundance of Arsenic] co-treated with [Sodium Fluoride results in increased abundance of Fluorides]] affects reactive oxygen species metabolic process, in Hepatocytes, Intracellular Space (PMID 31195325)
- [[[Arsenic Trioxide results in increased abundance of Arsenic] co-treated with [Sodium Fluoride results in increased abundance of Fluorides]] affects reactive oxygen species metabolic process] which results in increased abundance of Reactive Oxygen Species, in Hepatocytes, Intracellular Space (PMID 31195325)
- Sodium Fluoride promotes the reaction [[Amoxicillin results in increased reactive oxygen species metabolic process] which results in increased abundance of Reactive Oxygen Species], in Kidney (PMID 39910692)
- [Sodium Fluoride results in increased abundance of Fluorides] which affects reactive oxygen species metabolic process, in Hepatocytes, Intracellular Space (PMID 31195325)
- [[Sodium Fluoride results in increased abundance of Fluorides] which affects reactive oxygen species metabolic process] which results in increased abundance of Reactive Oxygen Species, in Hepatocytes, Intracellular Space (PMID 31195325)
- Sodium Fluoride affects thyroid hormone generation, in Thyroid Gland (PMID 36089061)
- [Sodium Fluoride co-treated with Lead] affects thyroid hormone generation, in Thyroid Gland (PMID 36089061)
- [[Arsenic Trioxide results in increased abundance of Arsenic] co-treated with [Sodium Fluoride results in increased abundance of Fluorides]] results in increased vacuole organization, in Hepatocytes (PMID 31195325)
- [Sodium Fluoride results in increased abundance of Fluorides] which results in increased vacuole organization, in Hepatocytes (PMID 31195325)
